Automatic matches of the figure's words to Homo sapiens gene names (unchecked): FOXM1, TOP2A, STUB1

Caption: Proposed model for the regulation of TOP2A by STUB1. TOP2A is translocated from the nucleus to the cytoplasm through the action of STUB1, which directly binds to TOP2A and downregulates its levels at the post-translational level by promoting its ubiquitination and subsequent degradation. FOXM1 serves as another substrate for ubiquitination by STUB1. Additionally, STUB1 facilitates the translocation of FOXM1 from the nucleus to the cytoplasm, thereby reducing FOXM1’s binding to the TOP2A promoter. As a transcription factor for TOP2A, FOXM1 plays a crucial role in regulating its expression; thus, STUB1 downregulates TOP2A expression at the transcriptional level via FOXM1. Consequently, STUB1 modulates TOP2A levels through a dual mechanism involving both ubiquitination and FOXM1-mediated transcriptional repression. In breast cancer cells, this regulatory pathway enables STUB1 to inhibit tumor growth while enhancing sensitivity to doxorubicin
Paper: STUB1 downregulates TOP2A through a dual mechanism of ubiquitination and FOXM1-mediated transcription repression, suppressing breast cancer growth and enhancing sensitivity to chemotherapy. Baohui Yue, et al. Cell Mol Biol Lett. 2026;31(NA). PMC13122884, F9
Pathway figure: The regulation of TOP2A by STUB1
